Organism: Homo sapiens
Source: OmniPath curated transcription factor targets

Targets, with the resources that list them (10):
- ACTG2 (actin gamma 2, smooth muscle): CollecTRI, DoRothEA, ExTRI, GOA, NTNU.Curated, SIGNOR, TRRUST; PMID 10993896, 12450213, 16814806, 18296735, 18496575, 19797053
- AR (androgen receptor): CollecTRI, DoRothEA, ExTRI, GEREDB, GOA, SIGNOR, TRRUST; PMID 16697957, 17202838, 18360715, 20363913, 23492366
- CCND1 (cyclin D1): CollecTRI, DoRothEA, ExTRI, TRRUST; PMID 17639064, 22179513
- ESR1 (estrogen receptor 1): CollecTRI, DoRothEA, GOA, TRRUST; PMID 18794125
- FOS (Fos proto-oncogene, AP-1 transcription factor subunit): CollecTRI, DoRothEA, ExTRI, TRRUST; PMID 12173040, 22179513, 9632751
- IGF1R (insulin like growth factor 1 receptor): CollecTRI, DoRothEA, GOA, TRRUST; PMID 18360715, 22179513
- KLK3 (kallikrein related peptidase 3): CollecTRI, DoRothEA, ExTRI, GOA, TRRUST; PMID 16201967, 17483333, 18360715, 22155408
- SIX6 (SIX homeobox 6): CollecTRI, DoRothEA, TRRUST; PMID 22848398
- TMPRSS2 (transmembrane serine protease 2): CollecTRI, DoRothEA, TRRUST; PMID 24418414
- VEGFA (vascular endothelial growth factor A): CollecTRI, DoRothEA, TRRUST; PMID 18974119

Transcription factor: NKX3-1 (NK3 homeobox 1)
